KAR9 (SGD:S000006190)
GO-CAM causal activity model. Organism: Saccharomyces cerevisiae S288C.

Annotated activities:
- KAR9 acts in establishment of spindle localization [PMID 22385961]
- KAR9 has no recorded molecular function [GO_REF:0000015]
- KAR9 acts in nuclear migration along microtubule [PMID 9442113]
- KAR9 acts in mitotic spindle orientation checkpoint signaling [PMID 24850890]
Other statements:
- KAR9 (located in cell cortex) [PMID 9442113]
- KAR9 (located in cytoplasm) [PMID 26906737]
- KAR9 (located in cytoplasmic microtubule) [PMID 26906737]
- KAR9 (located in kinetochore) [PMID 26906737]
- KAR9 (located in mating projection tip) [PMID 9442113]
- KAR9 (located in nucleus) [PMID 26906737]
- KAR9 (located in spindle pole body) [PMID 20534809]